L-methionine biosynthesis via salvage pathway in Cereibacter sphaeroides (strain ATCC 17023 / DSM 158 / JCM 6121 / CCUG 31486 / LMG 2827 / NBRC 12203 / NCIMB 8253 / ATH 2.4.1.) (Rhodobacter sphaeroides)

Class: Amino-acid biosynthesis

Sub-pathway: S-methyl-5-thio-alpha-D-ribose 1-phosphate from S-methyl-5'-thioadenosine (phosphorylase route)
Step 1 of 1: S-methyl-5'-thioadenosine phosphorylase, gene mtnP (RHOS4_04180), UniProt Q3J5E8, EC 2.4.2.28
  S-methyl-5'-thioadenosine + phosphate = 5-(methylsulfanyl)-alpha-D-ribose 1-phosphate + adenine [RHEA:11852]
  Evidence for the pathway: by sequence model
